UDP-glucose:cyanidin 3-O-rutinoside 5-O-beta-D-glucosyltransferase
KEGG reaction R06819

Equation
Cyanidin 3-O-rutinoside + UDP-glucose <=> Cyanidin 3-O-rutinoside 5-O-beta-D-glucoside + UDP

Compounds
UDP (C00015, C9H14N2O12P2)
UDP-glucose (C00029, C15H24N2O17P2)
Cyanidin 3-O-rutinoside (C08620, C27H31O15)
Cyanidin 3-O-rutinoside 5-O-beta-D-glucoside (C12646, C33H41O20)

Substrate-product pairs
UDP / UDP-glucose (RC00005)
Cyanidin 3-O-rutinoside / Cyanidin 3-O-rutinoside 5-O-beta-D-glucoside (RC00171)

Pathways
Anthocyanin biosynthesis (map00942)

Enzymes
cyanidin 3-O-rutinoside 5-O-glucosyltransferase (EC 2.4.1.116)

Orthologs
cyanidin 3-O-rutinoside 5-O-glucosyltransferase (K23261)

Comment
cyanidin 3-O-rutinoside 5-O-glucosyltransferase

Cross-references
RHEA: 12147
